GFM1
Organism: Homo sapiens
Identifier: Q96RP9
Protein name: Elongation factor G, mitochondrial

Regulation collected from pathway and interaction resources:
- AR (Androgen receptor) regulates transcription of GFM1 [HTRIdb; PMID 20610535]
- Binding partners, no direction known: TRIM55 [DOMINO, Lit-BM-17, SPIKE; PMID 18157088]; TRIM63 [Lit-BM-17, SPIKE; PMID 18157088]

Intercellular roles and location: intracellular